Organism: Homo sapiens

Regulation collected from pathway and interaction resources:
WASF2 (Actin-binding protein WASF2) activates [this gene product] [ACSN, BioGRID, HPRD, Wang; PMID 10467124, 10511705, 12054568, 14749719, 16293614, 16702231, 8625410, 9843499, 10381382, 9889097]
WAS (Actin nucleation-promoting factor WAS) activates [this gene product] [ACSN, SPIKE; PMID 10467124, 10511705, 12054568, 14749719, 16293614, 16702231, 8625410, 9843499, 17145710]
PAK1 (Serine/threonine-protein kinase PAK 1) activates [this gene product] [ACSN, Cui2007, Wang; PMID 10467124, 10511705, 12054568, 14749719, 16293614, 16702231, 8625410, 9843499]
WASF1 (Actin-binding protein WASF1) activates [this gene product] [ACSN, Wang; PMID 10467124, 10511705, 12054568, 14749719, 16293614, 16702231, 8625410, 9843499]
WASL (Actin nucleation-promoting factor WASL) activates [this gene product] [ACSN, Wang; PMID 10467124, 10511705, 12054568, 14749719, 16293614, 16702231, 8625410, 9843499]
CTTN (Src substrate cortactin) activates [this gene product] [BioGRID, HINT, HPRD, Wang; PMID 12176742, 30562756, 11018051, 11231575, 12732638, 35271311]
Signalling regulators without a cited paper, each activates [this gene product]: ABI1, ABI2, BRK1, CYFIP2, ENAH, NCKAP1 [Wang]; CDKN1A [Cui2007, Wang]
AR (Androgen receptor) regulates transcription of [this gene product] [HTRIdb; PMID 20610535]
CTCF (Transcriptional repressor CTCF) represses transcription of [this gene product] [ORegAnno, PAZAR, DoRothEA confidence A; PMID 22951020]
FOXP3 (Forkhead box protein P3) regulates transcription of [this gene product] [HTRIdb; PMID 20554955]
ZNF331 (Zinc finger protein 331) represses transcription of [this gene product] [NTNU.Curated; PMID 22370639]
Binding partners, no direction known: ACTR2 [Cui2007, HINT, HPRD, Wang; PMID 11721045, 11741539, 26496610, 32548263, 32661131, 33961781, 35271311, 38267598]; ARPC1A [HINT, Wang; PMID 26655834, 33961781]; ARPC1B [HINT, Wang; PMID 20404198, 26655834, 33961781]; ARPC2 [HINT, HPRD, Wang; PMID 11721045, 11741539, 32548263, 32661131, 33961781, 35271311, 38267598]; ARPC3 [HINT, HPRD, Wang; PMID 11721045, 11741539, 32548263, 32661131, 33961781, 35271311, 38267598]; ARPC4 [HINT, HPRD, Wang; PMID 11721045, 11741539, 32548263, 32661131, 33961781, 38267598]; ARPC5 [HINT, HPRD, Wang; PMID 26655834, 33961781, 11741539]; CCNH [Cui2007, Wang]

Intercellular roles and location: ecm, intracellular
NetPath pathways: Epidermal growth factor receptor (EGFR)

Target: ACTR3
Identifier: P61158
Protein name: Actin-related protein 3